TTBK2: pathway-derived functional interactions
Reactome functional interaction network. Organism: Homo sapiens.

- TTBK2 acts on [catalysis] RAB8A.
- TTBK2 is acted on by [activation] SEPTIN2.
- TTBK2 is functionally linked, without direction, to [same complex, shared input] ACTR1A, AHI1, AKAP9, ALMS1, B9D1, B9D2, C2CD3, CC2D2A, CCP110, CDK1, CDK5RAP2, CEP131, CEP135, CEP152, CEP162, CEP164, CEP192, CEP250, CEP290, CEP41, CEP43, CEP57, CEP63, CEP70, CEP72, CEP76, CEP78, CEP83, CEP89, CEP97, CETN2, CKAP5, CLASP1, CNTRL, CPAP, CSNK1D, CSNK1E, DCTN1, DCTN2, DCTN3, DYNC1H1, DYNC1I2, DYNLL1, FBF1, HAUS1, HAUS2, HAUS3, HAUS4, HAUS5, HAUS6, HAUS7, HAUS8, HSP90AA1, IQCB1, KIF24, MAPRE1, MARK4, MKS1, NDE1, NEDD1, NEK2, NINL, NPHP1, NPHP4, ODF2, OFD1, PAFAH1B1, PCM1, PCNT, PLK1, PLK4, PPP2R1A, PRKACA, PRKAR2B, RAB11A, RAB3IP, RPGRIP1L, SCLT1, SDCCAG8, SFI1, SSNA1, TCTN1, TCTN2, TCTN3, TMEM216, TMEM67, TUBA1A, TUBA4A, TUBB, TUBB4A, TUBB4B, TUBG1, YWHAE, YWHAG.